Automatic matches of the figure's words to Homo sapiens gene names (unchecked): GTF2H1, SQSTM1, KHDRBS1, NUP62, DCTN4, PRKAA1, PRKAA2, PRKAB1, PRKAB2, PRKAG1, PRKAG2, PRKAG3, ERN1, EIF2AK3, ATM

Caption: Regulation of cell death via autophagy during Dengue virus infection: The entry of Dengue virus induces autophagy in the infected cell. The mechanisms of autophagy post-DENV infection are: A. Induction of ER stress to trigger the UPR responses, out of which 2 pathways, involving IRE1α and PERK, respectively, lead to the formation of autophagosomes in the cell. B. Autophagosome formation is also triggered by the involvement of ATM kinase to trigger the PERK pathway for autophagosome formation. C. AMPK, a kinase involved in lipophagy, is also exploited by the DENV to modulate the metabolic status of the cell. D. Apart from the common steps of autophagy, the DENV employs the proteasomal degradation of p62 to enhance its replication. The autophagosome in step 1 fuses with the lysosome to form the 2. Autolysosome structures which ultimately lead to 3. Autophagy and 4. Protein degradation.
Paper: Dengue Virus Infection: A Tale of Viral Exploitations and Host Responses. Nikita Nanaware, et al. Viruses. 2021 Oct;13(10):1967. PMC8541669, F6
Pathway figure: Dengue Virus Infection: A Tale of Viral Exploitations and Host Responses
